EC 1.5.1.36: flavin reductase (NADH) (BRENDA) (part 2 of 2)

Expression:
- up-regulated (expression level of gene Nox is upregulated and co-related to the intracellular H2O2 concentration during microsclerotium initiation); Metarhizium rileyi [Liu 2014]
- up-regulated (inducible by cholate); [Clostridium] scindens [Franklund 1993]

Localisation:
- cytoplasm; Paracoccus denitrificans [Sedlacek 2016]

Source tissue:
- enzyme activities with different growth conditions, overview, strain W-KO does not grow on 4-hydroxyphenylacetate as carbon source; Escherichia coli [Louie 2003]
- microsclerotium; Metarhizium rileyi [Liu 2014]

Variants:
- construction of an HpaC inactivation mutant strain W-KO; Escherichia coli [Louie 2003]
- improvement of the intracellular environment for enhancing L-arginine production of Corynebacterium glutamicum by inactivation of H2O2-forming flavin reductases and optimization of ATP supply. Construction of mutants of gene frd2, strain 5-5(frd2) and deletion strains 5-5DELTAfrd2 and 5-5DELTAfrd12. The extracellular H2O2 concentrations of mutant 5-5DELTAfrd12 are lower than that of the wild-type strain SYPA5-5, and the extracellular H2O2 concentrations of mutant 5-5(frd2) is increased compared to the wild-type. Flavin reductase activities in frd1 and frd2 overexpression and deletion strains with NADH and FAD, overview; Corynebacterium crenatum [Man 2016]
- silencing of Nox by RNAi; Metarhizium rileyi [Liu 2014]
- site-directed mutagenesis of BorF implicates His160 and Arg38 as contributing to the catalytic activity and the pH dependence; uncultured bacterium AB1650 [De Silva 2021]
- E248A residue of the of the recognition helix of the MarR domain, activation by 4-hydroxyphenylacetic acid similarly to wild-type, high constitutive NADH oxidation activity without auto-inhibition; Acinetobacter baumannii [Yuenyao 2018]
- E251A residue of the of the recognition helix of the MarR domain, activation by 4-hydroxyphenylacetic acid similarly to wild-type, high constitutive NADH oxidation activity without auto-inhibition; Acinetobacter baumannii [Yuenyao 2018]
- F216A high constitutive NADH oxidation activity without auto-inhibition; Acinetobacter baumannii [Yuenyao 2018]
- H170A putative residue of the 4-hydroxyphenylacetic acid binding site, activation by 4-hydroxyphenylacetic acid similarly to wild-type; Acinetobacter baumannii [Yuenyao 2018]
- N174A putative residue of the 4-hydroxyphenylacetic acid binding site, activation by 4-hydroxyphenylacetic acid similarly to wild-type; Acinetobacter baumannii [Yuenyao 2018]
- R20A residue of flavin reductase domain, activation by 4-hydroxyphenylacetic acid similarly to wild-type; Acinetobacter baumannii [Yuenyao 2018]
- S172A putative residue of the 4-hydroxyphenylacetic acid binding site, activation by 4-hydroxyphenylacetic acid similarly to wild-type; Acinetobacter baumannii [Yuenyao 2018]
- synthesis construction of biosynthetic pathways for the production of tyrosol acetate and hydroxytyrosol acetate in Escherichia coli. Escherichia coli YeaE is the best aldehyde reductase for tyrosol accumulation. Tyrosol acetate production is achieved by overexpression of alcohol acetyltransferase ATF1 from Saccharomyces cerevisiae, and hydroxytyrosol acetate production by overexpression of 4-hydroxyphenylacetate 3-hydroxylase genes HpaBC Escherichia coli; Escherichia coli [Guo 2021]
- Y207A putative residue of the 4-hydroxyphenylacetic acid binding site, no activation by 4-hydroxyphenylacetic acid along with low NADH oxidation rate; Acinetobacter baumannii [Yuenyao 2018]

Subunits:
- crystal structure of FerA reveals a twisted seven-stranded antiparallel beta-barrel, enzyme structure modeling, overview; Paracoccus denitrificans [Sedlacek 2016]
- overproduction of the small HpaC component in Escherichia coli K-12 cells facilitates the purification of the protein, which is a homodimer that catalyzes the reduction of free flavins by NADH in preference to NADPH; Escherichia coli W [Galan 2000]
- the two 20-kDa subunit proteins contain flavin mononucleotide (FMN) reductase conserved domains; Lactobacillus johnsonii [Hertzberger 2014]
- x * 18000, SDS-PAGE; Lactobacillus acidophilus [Hertzberger 2014]
- x * 19400, calculated from amino acid sequence; Pseudomonas aeruginosa [Chakraborty 2010]
- x * 19936.4, recombinant enzyme, mass spectrometry, x * 20000, recombinant enzyme, SDS-PAGE, x * 20080.8, sequence calculation; Paracoccus denitrificans [Sedlacek 2016]
- x * 44810, sequence calculation; Metarhizium rileyi [Liu 2014]
- x * 58500, SDS-PAGE, recombinant protein; Escherichia coli [Wang 2021]
- dimer; Photobacterium leiognathi [Nijvipakul 2010]
- dimer (2 * 18600, HpaC, the recombinant small component of the 4-hydroxyphenylacetate 3-monooxygenase is a homodimer, calculated from sequence); Escherichia coli [Galan 2000]
- dimer (2 * 18679, calculated from sequence); Escherichia coli W [Prieto 1994]
- dimer (2 * 20000, HpaC, the recombinant small component of the 4-hydroxyphenylacetate 3-monooxygenase is a homodimer, SDS-PAGE); Escherichia coli [Galan 2000]
- dimer (2 * 20000, SDS-PAGE); Lactobacillus johnsonii [Hertzberger 2014]
- homodimer (2 * 16989, calculated from amino acid sequence); Mycobacterium goodii [Li 2012]
- homodimer (2 * 17000, SDS-PAGE); Mycobacterium goodii [Li 2012]
- homodimer (2 * 18522, small component of the 4-hydroxyphenylacetate 3-monooxygenase, calculated from sequence); Escherichia coli W [Galan 2000]
- homodimer (2 * 20000, SDS-PAGE); Escherichia coli W [Galan 2000]
- homodimer (2 * 22665, His10-tagged enzyme, sequence calculation, 2 * 20000-25000, recombinant His10-tagged enzyme, SDS-PAGE, 2 * 18679, native enzyme, sequence calculation); Acinetobacter baylyi [Groening 2014]
- homotrimer (3 * 71400); [Clostridium] scindens [Baron 1995]
- homotrimer (3 * 72000, SDS-PAGE); [Clostridium] scindens [Franklund 1993]

Molecular weight:
- 16989 Da (2 * 16989, calculated from amino acid sequence); Mycobacterium goodii [Li 2012]
- 17000 Da (2 * 17000, SDS-PAGE); Mycobacterium goodii [Li 2012]
- 18000 Da (SDS-PAGE); Pseudomonas putida [Yeo 2009]
- 18522 Da (2 * 18522, small component of the 4-hydroxyphenylacetate 3-monooxygenase, calculated from sequence); Escherichia coli W [Galan 2000]
- 18600 Da (2 * 18600, HpaC, the recombinant small component of the 4-hydroxyphenylacetate 3-monooxygenase is a homodimer, calculated from sequence); Escherichia coli [Galan 2000]
- 18679 Da (2 * 18679, calculated from sequence); Escherichia coli W [Prieto 1994]
- 19400 Da (x * 19400, calculated from amino acid sequence); Pseudomonas aeruginosa [Chakraborty 2010]
- 20000 Da (2 * 20000, HpaC, the recombinant small component of the 4-hydroxyphenylacetate 3-monooxygenase is a homodimer, SDS-PAGE); Escherichia coli [Galan 2000]
- 20000 Da (2 * 20000, SDS-PAGE); Escherichia coli W [Galan 2000]
- 210000 Da (gel filtration); [Clostridium] scindens [Franklund 1993]
- 210000 Da (non-denaturing PAGE); [Clostridium] scindens [Baron 1995]
- 39000 Da (gel filtration); Mycobacterium goodii [Li 2012]

pH optimum:
- 6.6; Mycobacterium goodii [Li 2012]
- 6.8; [Clostridium] scindens [Baron 1995]
- 6.8 (assay at); [Clostridium] scindens [Franklund 1993]
- 7; Escherichia coli W [Galan 2000]
- 7 (assay at); Escherichia coli, Lactobacillus johnsonii [Louie 2003, Hertzberger 2014]
- 7-7.4 (assay at); Paracoccus denitrificans [Sedlacek 2016]
- 7.2 (assay at); Pseudomonas putida [Yeo 2009]
- 7.5 (assay at); Acinetobacter baylyi, Corynebacterium crenatum [Groening 2014, Man 2016]
- 7.8 (assay at); Escherichia coli W [Galan 2000]

pH range:
- 6.3-7.5 (activity irreversibly drops to under 5% at pH 5.3 indicating denaturation); Acinetobacter baylyi [Groening 2014]
- 6.5-7.5 (optimal range); Pseudomonas putida [Yeo 2009]
- 6.5-8 (the enzyme maintains more than 80% of activity between pH values of 6.5 to 8); Escherichia coli W [Galan 2000]

Temperature optimum:
- 20 °C (assay at); [Clostridium] scindens [Franklund 1993]
- 22 °C (assay at); Escherichia coli W [Galan 2000]
- 25-26 °C (assay at); Acinetobacter baylyi [Groening 2014]
- 25-30 °C (assay at); Paracoccus denitrificans [Sedlacek 2016]
- 30 °C (assay at); Corynebacterium crenatum [Man 2016]
- 30 °C (assay at, enzyme HpaC); Escherichia coli [Louie 2003]
- 37 °C (assay at); Lactobacillus johnsonii [Hertzberger 2014]
- 37 °C (assay at, StyB activity increases at temperatures up to 37°C, and decreases thereafter); Pseudomonas putida [Yeo 2009]
- 37 °C (assay at, enzyme Fre); Escherichia coli [Louie 2003]
- 40 °C; [Clostridium] scindens [Baron 1995]
- 55 °C; Mycobacterium goodii [Li 2012]

pI:
- 6 (isoelectric focusing); [Clostridium] scindens [Baron 1995]
- 7.12 (sequence calculation); Metarhizium rileyi [Liu 2014]

Thermal stability:
- 45-60 °C (enzyme activity is stable at temperatures below 45°C. After incubation at 60°C for 30 min, more than 90% of the activity is lost); Mycobacterium goodii [Li 2012]

Storage:
- -20°C, 2 months, no significant loss of activity; Escherichia coli [Galan 2000]
- -20°C, no significant loss of activity is observed during 2 months of storage at this temperature; Escherichia coli W [Galan 2000]

Crystal structure:
- complexed with FMN, FAD or riboflavin, sitting drop vapor diffusion method, using 1.6 M ammonium sulfate and 4-5% (v/v) isopropanol; Sulfurisphaera tokodaii [Okai 2012]
- P3121 space group, to 2.9 A resolution. Each protomer of C1 contains one molecule of FMN in the nucleotide binding pocket. C1-HpaH undergoes a substantial conformational change in the presence of 4-hydroxyphenylacetic acid, concomitant with the increase in the rate of flavin reduction; Acinetobacter baumannii [Yuenyao 2018]
- purified recombinant enzyme in apoform or in complex with FMN, sitting drop vapour diffusion method, crystallization from 0.1 M HEPES, pH 7.4, 10% v/v 2-propanol, and 20% w/v PEG 4000, a few days at 20°C, method optimization, X-ray diffraction structure determination and analysis at 1.53-1.85 A resolution, small angle X-ray scattering, molecular replacement method using structure PDB ID 1RZ0 as search model; Paracoccus denitrificans [Sedlacek 2016]

Cloning:
- Escherichia coli strain BL21(DE3)pLysS effectively produces an active and soluble form of StyB as about 9% of the total protein content, when cultivated at 20°C with 0.5 mM IPTG; Pseudomonas putida [Yeo 2009]
- expressed in Escherichia coli BL21(DE3) cells; Pseudomonas aeruginosa, Mycobacterium goodii [Chakraborty 2010, Li 2012]
- expressed in Escherichia coli Rosetta(DE3) cells; Sulfurisphaera tokodaii [Okai 2012]
- expression in Escherichia coli; Escherichia coli [Wang 2021]
- expression in Saccharomyces cerevisiae; Escherichia coli [Muniz-Calvo 2020]
- gene abeF, recombinant overexpression in Escherichia coli; uncultured bacterium AB1650 [De Silva 2021]
- gene borF, recombinant overexpression in Escherichia coli; uncultured bacterium AB1650 [De Silva 2021]
- gene frd2, DNA and amino acid sequence determination and analysis, sequence comparisons, recombinant overexpression of N-terminally His-tagged enzyme in Escherichia coli strain BL21(DE3); Corynebacterium crenatum [Man 2016]
- gene Nox, DNA and amino acid sequence determination and analysis, phylogenetic tree, quantitative real-time PCR enzyme expresison analysis; Metarhizium rileyi [Liu 2014]
- gene Pden_2689, recombinant overexpression of C-terminally His6-tagged enzyme in Escherichia coli strain BL21(DE3)pLysS; Paracoccus denitrificans [Sedlacek 2016]
- overexpression in Escherichia coli; Escherichia coli W [Prieto 1994]
- overproduction of the small HpaC component in Escherichia coli K-12; Escherichia coli [Galan 2000]
- overproduction of the small HpaC component of the 4-hydroxyphenylacetate 3-monooxygenase in Escherichia coli K-12 cells; Escherichia coli W [Galan 2000]
- recombinant overexpression of His-tagged wild-type enzymes HpaC and Fre in strain BL21(DE3), complementation of the inactivation mutant by transient expression of different gene hpaC variants, overview; Escherichia coli [Louie 2003]
- sequence comparisons and phylogenetic analysis, cloning in Escherichia coli strain DH5alpha, recombinant expression in Escherichia coli strain BL21(DE3) (pLysS) in inclusion bodies; Acinetobacter baylyi [Groening 2014]
- subcloned into an IPTG-inducible expression vector, pBaiH2.2. Escherichia coli DH5a cells transformed with pBaiH2.2 express 10fold higher levels of NADH:FOR upon induction with IPTG than did Eubacterium sp. VPI 12708 cells induced with cholic acid; [Clostridium] scindens [Baron 1995]
- the NADH-dependent flavin reductase is encoded by two highly similar genes, LJ_0548 and LJ_0549, or ,nfr1 and nfr2, encoding the subunits 1 and 2 of the enzyme, DNA and amino acid sequence determination and analysis, a plasmid with the promoter region of the LJ_0045 lactate dehydrogenase gene and a bidirectional terminator is used for overexpression of the LJ_0548 and LJ_0549 genes; Lactobacillus johnsonii [Hertzberger 2014]

Purification:
- ammonium sulfate precipitation, butyl-Sepharose column chromatography, Source 30Q column chromatography, FMN-Sepharose 6B affinity column chromatography, and Superdex 75 gel filtration; Mycobacterium goodii [Li 2012]
- ammonium sulfate precipitation, HiTrap Q column chromatography, and Superdex 200 gel filtration; Lactobacillus acidophilus [Hertzberger 2014]
- native enzyme from strain NCC 533 by ammonium sulfate fractionation, anion exchange chromatography, and gel filtration; Lactobacillus johnsonii [Hertzberger 2014]
- Ni-affinity chromatography and heat treatment; Sulfurisphaera tokodaii [Okai 2012]
- Ni2+ column chromatography; Pseudomonas aeruginosa [Chakraborty 2010]
- recombinant AbeF from Escherichia coli; uncultured bacterium AB1650 [De Silva 2021]
- recombinant BorF from Escherichia coli; uncultured bacterium AB1650 [De Silva 2021]
- recombinant C-terminally His6-tagged enzyme from Escherichia coli strain BL21(DE3)pLysS by nickel affinity chromatography; Paracoccus denitrificans [Sedlacek 2016]
- recombinant enzyme produced in Escherichia coli K-12 cells; Escherichia coli W [Galan 2000]
- recombinant His-tagged wild-type enzymes HpaC and Fre from strain BL21(DE3); Escherichia coli [Louie 2003]
- recombinant N-terminally His-tagged enzyme from Escherichia coli strain BL21(DE3) by nickel affinity chromatography; Corynebacterium crenatum [Man 2016]
- refolded recombinant enzyme by anion exchange chromatography and gel filtration, or by nickel affinity chromatography and gel filtration, when a His10-tagged enzyme is expressed; Acinetobacter baylyi [Groening 2014]
- using Ni-NTA chromatography; Pseudomonas putida [Yeo 2009]

Renaturation:
- refolding of recombinant enzyme from Escherichia coli strain BL21(DE3) (pLysS) inclusion bodies, with Triton X100 used in the washing buffer, refolding from solubilization buffer containing 8 M urea, 10 mM DTT, 50 mM Tris-HCl, pH 8.0, per mg pellet at 50°C for 30 min, refolding in a 20fold volume of refolding buffer.containing 50 mM TrisHCl, pH 8.0, 240 mM NaCl, 10 mM KCl, 1 mM Na2EDTA, 1 mM reduced glutathione, 0.1 mM oxidized glutathione, and 0.05 % w/v PEG 4000, followed by ultrafiltration; Acinetobacter baylyi [Groening 2014]

Application:
- analysis (amperometric NADH biosensor system that employs the allosterically modulated reductase component of the 4-hydroxyphenylacetate hydroxylase in an adapted osmium(III)-complex-modified redox polymer film for analyte quantification. The activity of the reductase is enhanced upon binding of effector 4-hydroxy-phenylacetic acid, allowing the acceleration of the substrate conversion rate on the sensor surface by in situ addition or preincubation with 4-hydroxy-phenylacetic acid. Acceleration of NADH oxidation amplifies the response of the biosensor, with a 1.5fold increase in the sensitivity of analyte detection); Acinetobacter baumannii [Teanphonkrang 2018]
- synthesis (generation of FMNH2 by enzyme encapsulated in poly(lactide-co-glycolide) nanoparticles. Enzymatic activity, stability, and reusability of the nanoparticles prepared using three different methods [(o/w), water in oil in water (w/o/w), and solid in oil in water (s/o/w)] are compared. The solid in oil in water method provides the optimal conditions for encapsulation of the reudctase, giving the highest enzyme activity, stability, and reusability. The solid in oil in water method improves enzyme activity about 11-and 9fold compared to water in oil in water and oil in water methods. Solid in oil in water nanoparticles can be reused 14 times with nearly 50% activity remaining); Acinetobacter baumannii [Sawasdee 2018]
- synthesis (in vivo production of ortho-hydroxylated flavonoids by recombinant Escherichia coli. When HpaC is linked with an S-Tag on the C terminus, the enzyme activity is significantly affected. The optimal culture conditions are a substrate concentration of 80 mg/l, an induction temperature of 28°C, an M9 medium, and a substrate delay time of 6 h after IPTG induction. The efficiency of eriodictyol conversion from recombinant strains fed naringin is up to 57.67. Highest conversion efficiencies for production of catechin and caffeate are 35.2 % and 32.93%, respectively); Escherichia coli [Wang 2021]
- synthesis (overexpression of the HpaB and HpaC genes in Saccharomyces cerevisiae achieves hydroxytyrosol titers of 1.15 mg/l and 4.6 mg/l in a minimal medium in which either 1 mM tyrosine or 1 mM tyrosol are respectively added); Escherichia coli [Muniz-Calvo 2020]

Names used:
- see also EC 1.5.1.30; Vibrio harveyi, Photorhabdus luminescens [Deeva 2019]
- AbeF; uncultured bacterium AB1650 [De Silva 2021]
- BaiH; [Clostridium] scindens [Baron 1995, Franklund 1993]
- BorF; uncultured bacterium AB1650 [De Silva 2021]
- C1-HpaH; Acinetobacter baumannii [Teanphonkrang 2018, Yuenyao 2018, Sawasdee 2018]
- DszD; Mycobacterium goodii [Li 2012]
- FAD reductase; Escherichia coli [Louie 2003]
- FerA; Paracoccus denitrificans [Sedlacek 2016]
- flavin mononucleotide reductase; Lactobacillus johnsonii [Hertzberger 2014]
- flavin reductase; Escherichia coli, Paracoccus denitrificans [Louie 2003, Sedlacek 2016]
- flavin:NADH oxidoreductase; Escherichia coli, Escherichia coli W [Galan 2000]
- FMN reductase; Lactobacillus johnsonii [Hertzberger 2014]
- Frd188; Corynebacterium crenatum [Man 2016]
- frd2; Corynebacterium crenatum [Man 2016]
- fre; Escherichia coli, Vibrio harveyi, Photorhabdus luminescens [Louie 2003, Deeva 2019]
- HpaC; Escherichia coli W, Escherichia coli, Pseudomonas aeruginosa, Sulfurisphaera tokodaii [Prieto 1994, Louie 2003, Chakraborty 2010, Okai 2012]
- HpaC (small component of the 4-hydroxyphenylacetate 3-monooxygenase); Escherichia coli [Galan 2000]
- HpaC (small component of the 4-hydroxyphenylacetate 3-monooxygenase in Escherichia coli K-12 cells); Escherichia coli W [Galan 2000]
- LJ0548; Lactobacillus acidophilus [Hertzberger 2014]
- LJ0549; Lactobacillus acidophilus [Hertzberger 2014]
- LJ_0548; Lactobacillus johnsonii [Hertzberger 2014]
- LJ_0549; Lactobacillus johnsonii [Hertzberger 2014]
- LuxG; Photobacterium leiognathi, Vibrio harveyi [Nijvipakul 2010, Deeva 2019]
- NAD(P)H-dependent H2O2-forming flavin reductase; Corynebacterium crenatum [Man 2016]
- NAD(P)H-flavin oxidoreductase; Escherichia coli [Louie 2003]
- NAD(P)H:flavin oxidoreductase; Acinetobacter baylyi [Groening 2014]
- NAD(P)H:flavin-oxidoreductase; Vibrio harveyi, Photorhabdus luminescens [Deeva 2019]
- NADH-dependent flavin reductase; Escherichia coli, Lactobacillus johnsonii, Lactobacillus acidophilus [Galan 2000, Hertzberger 2014]
- NADH-flavin oxidoreductase; Pseudomonas putida [Yeo 2009]
- NADH: flavin oxidoreductase; Metarhizium rileyi [Liu 2014]
- NADH: flavinoxidore ductase/NADH oxidase; Metarhizium rileyi [Liu 2014]
- NADH:flavin oxidoreductase; Acinetobacter baylyi, Paracoccus denitrificans [Groening 2014, Sedlacek 2016]
- NADH:FMN oxidoreductase; Photobacterium leiognathi [Nijvipakul 2010]
- nfr1; Lactobacillus johnsonii [Hertzberger 2014]
- nfr2; Lactobacillus johnsonii [Hertzberger 2014]
- NOX; Metarhizium rileyi [Liu 2014]
- Pden2689; Paracoccus denitrificans [Sedlacek 2016]
- SMOB-ADP1; Acinetobacter baylyi [Groening 2014]

References:
[Prieto 1994] Prieto, M.A.; Garcia, J.L. Molecular characterization of 4-hydroxyphenylacetate 3-hydroxylase of Escherichia coli. A two-protein component enzyme (1994), J. Biol. Chem., 269, 22823-22829.
[Galan 2000] Galan, B.; Diaz, E.; Prieto, M.A.; Garcia, J.L. Functional analysis of the small component of the 4-hydroxyphenylacetate 3-monooxygenase of Escherichia coli W: a prototype of a new flavin:NAD(P)H reductase subfamily (2000), J. Bacteriol., 182, 627-636.
[Louie 2003] Louie, T.M.; Xie, X.S.; Xun, L. Coordinated production and utilization of FADH2 by NAD(P)H-flavin oxidoreductase and 4-hydroxyphenylacetate 3-monooxygenase (2003), Biochemistry, 42, 7509-7517.
[Chakraborty 2010] Chakraborty, S.; Ortiz-Maldonado, M.; Entsch, B.; Ballou, D.P. Studies on the mechanism of p-hydroxyphenylacetate 3-hydroxylase from Pseudomonas aeruginosa: a system composed of a small flavin reductase and a large flavin-dependent oxygenase (2010), Biochemistry, 49, 372-385.
[Yeo 2009] Yeo, Y.J.; Shin, S.; Lee, S.G.; Park, S.; Jeong, Y.J. Production, purification, and characterization of soluble NADH-flavin Oxidoreductase (StyB) from Pseudomonas putida SN1 (2009), J. Microbiol. Biotechnol., 19, 362-367.
[Okai 2012] Okai, M.; Ohtsuka, J.; Asano, A.; Guo, L.; Miyakawa, T.; Miyazono, K.; Nakamura, A.; Okada, A.; Zheng, H.; Kimura, K.; Nagata, K.; Tanokura, M. High pressure refolding, purification, and crystallization of flavin reductase from Sulfolobus tokodaii strain 7 (2012), Protein Expr. Purif., 84, 214-218.
[Nijvipakul 2010] Nijvipakul, S.; Ballou, D.P.; Chaiyen, P. Reduction kinetics of a flavin oxidoreductase LuxG from Photobacterium leiognathi (TH1): half-sites reactivity (2010), Biochemistry, 49, 9241-9248.
[Li 2012] Li, Q.; Feng, J.; Gao, C.; Li, F.; Yu, C.; Meng, L.; Zhang, Z.; Ma, C.; Gu, L.; Wu, G.; Xu, P. Purification and characterization of a flavin reductase from the biodesulfurizing bacterium Mycobacterium goodii X7B (2012), Process Biochem., 47, 1144-1149.
[Hertzberger 2014] Hertzberger, R.; Arents, J.; Dekker, H.L.; Pridmore, R.D.; Gysler, C.; Kleerebezem, M.; de Mattos, M.J. H(2)O(2) production in species of the Lactobacillus acidophilus group a central role for a novel NADH-dependent flavin reductase (2014), Appl. Environ. Microbiol., 80, 2229-2239 .
[Groening 2014] Groening, J.A.; Kaschabek, S.R.; Schloemann, M.; Tischler, D. A mechanistic study on SMOB-ADP1 an NADH flavin oxidoreductase of the two-component styrene monooxygenase of Acinetobacter baylyi ADP1 (2014), Arch. Microbiol., 196, 829-845 .
[Man 2016] Man, Z.; Rao, Z.; Xu, M.; Guo, J.; Yang, T.; Zhang, X.; Xu, Z. Improvement of the intracellular environment for enhancing L-arginine production of Corynebacterium glutamicum by inactivation of H2O2-forming flavin reductases and optimization of ATP supply (2016), Metab. Eng., 38, 310-321 .
[Sedlacek 2016] Sedlacek, V.; Klumpler, T.; Marek, J.; Kucera, I. Biochemical properties and crystal structure of the flavin reductase FerA from Paracoccus denitrificans (2016), Microbiol. Res., 188-189, 9-22 .
[Liu 2014] Liu, J.; Yin, Y.; Song, Z.; Li, Y.; Jiang, S.; Shao, C.; Wang, Z. NADH flavin oxidoreductase/NADH oxidase and ROS regulate microsclerotium development in Nomuraea rileyi (2014), World J. Microbiol. Biotechnol., 30, 1927-1935 .
[Baron 1995] Baron, S.; Hylemon, P. Expression of the bile acid-inducible NADH flavin oxidoreductase gene of Eubacterium sp. VPI 12708 in Escherichia coli (1995), Biochim. Biophys. Acta, 1249, 145-154 .
[Franklund 1993] Franklund, C.; Baron, S.; Hylemon, P. Characterization of the baiH gene encoding a bile acid-inducible NADH flavin oxidoreductase from Eubacterium sp. strain VPI 12708 (1993), J. Bacteriol., 175, 3002-3012 .
[Teanphonkrang 2018] Teanphonkrang, S.; Janke, S.; Chaiyen, P.; Sucharitakul, J.; Suginta, W.; Khunkaewla, P.; Schuhmann, W.; Ruff, A.; Schulte, A. Tuned amperometric detection of reduced beta-nicotinamide adenine dinucleotide by allosteric modulation of the reductase component of the p-hydroxyphenylacetate hydroxylase immobilized within a redox polymer (2018), Anal. Chem., 90, 5703-5711 .
[Yuenyao 2018] Yuenyao, A.; Petchyam, N.; Kamonsutthipaijit, N.; Chaiyen, P.; Pakotiprapha, D. Crystal structure of the flavin reductase of Acinetobacter baumannii p-hydroxyphenylacetate 3-hydroxylase (HPAH) and identification of amino acid residues underlying its regulation by aromatic ligands (2018), Arch. Biochem. Biophys., 653, 24-38 .
[De Silva 2021] De Silva, A.; Sehgal, R.; Kim, J.; Bellizzi, J.I. Steady-state kinetic analysis of halogenase-supporting flavin reductases BorF and AbeF reveals different kinetic mechanisms (2021), Arch. Biochem. Biophys., 704, 108874 .
[Guo 2021] Guo, D.; Fu, X.; Sun, Y.; Li, X.; Pan, H. De novo biosynthesis of tyrosol acetate and hydroxytyrosol acetate from glucose in engineered Escherichia coli (2021), Enzyme Microb. Technol., 150, 109886 .
[Muniz-Calvo 2020] Muniz-Calvo, S.; Bisquert, R.; Puig, S.; Guillamon, J.M. Overproduction of hydroxytyrosol in Saccharomyces cerevisiae by heterologous overexpression of the Escherichia coli 4-hydroxyphenylacetate 3-monooxygenase (2020), Food Chem., 308, 125646 .
[Sawasdee 2018] Sawasdee, K.; Sucharitakul, J.; Dhammaraj, T.; Niamsiri, N.; Chaiyen, P.; Prapainop, K. Encapsulation of the reductase component of p-hydroxyphenylacetate hydroxylase in poly(lactide-co-glycolide) nanoparticles by three different emulsification techniques (2018), IET Nanobiotechnol., 12, 423-428 .
[Wang 2021] Wang, L.; Ma, X.; Ruan, H.; Chen, Y.; Gao, L.; Lei, T.; Li, Y.; Gui, L.; Guo, L.; Xia, T.; Wang, Y. Optimization of the biosynthesis of B-ring ortho-hydroxylated flavonoids using the 4-hydroxyphenylacetate 3-hydroxylase complex (HpaBC) of Escherichia coli (2021), Molecules, 26, 2919 .
[Deeva 2019] Deeva, A.; Zykova, E.; Nemtseva, E.; Kratasyuk, V. Functional divergence between evolutionary-related LuxG and Fre oxidoreductases of luminous bacteria (2019), Proteins, 87, 723-729 .